MIR145: innate immunity interactions
Curated in InnateDB. Organism: Homo sapiens.

- F11R interacts with MIR145 (transcriptional regulation; F11R dna, MIR145 rna). fluorescence technology, epithelial cell, breast adenocarcinoma cell line, PMID 20818426
- MIR145 interacts with DFFA (transcriptional regulation; MIR145 rna, DFFA dna). fluorescence technology, epithelial cell, colonic cell line, PMID 20687965
- MIR145 interacts with HDAC11 (transcriptional regulation; MIR145 rna, HDAC11 rna). fluorescence technology, epithelial cell, embryonic kidney cell line, PMID 23980205
- MIR145 interacts with SOCS7 (transcriptional regulation; MIR145 rna, SOCS7 rna). enzymatic study, PMID 23392170